Involvement of the Voltage-Gated Calcium Channels L- P/Q- and N-Types in Synapse Elimination During Neuromuscular Junction Development
Involvement of the Voltage-Gated Calcium Channels L- P/Q- and N-Types in Synapse Elimination During Neuromuscular Junction Development. Neus Garcia, et al. Mol Neurobiol. 2022;59(7):4044-4064. PMC9167222, F5

Graphic representation of the results. The activity-dependent signaling between the nerve terminals that are in competition through several metabotropic receptors can result in the modulation of the downstream effector kinases, specifically cPKCβI, nPKCε, and PKA. Changes in kinases activity can allow the coordinate phosphorylation of the L-type CaV1.3 and P/Q-type VGCC. The high calcium entry through these operative channels present in immature nerve endings can result in their final loss. Also, muscle CaV1.1 and contractile activity can contribute to the synapse elimination. A component of this mechanism may be mediated by a retrograde influence from the postsynaptic site, via the BDNF-TrkB pathway, on the presynaptic calcium channels

Possible Homo sapiens genes, matched automatically to the figure's text: NTRK2, ADRA1D, ATP8A2, PRKCE, NTF4, BDNF, BDNF-AS, PRKAR1A, PRKAR1B, PRKAR2A, PRKAR2B, PRKACA, PRKACB, PRKACG, CHRNA4, IGKV2D-29, CACNA1S
